Curated chemical-gene interactions, Comparative Toxicogenomics Database (part 5 of 72)
Organism: Homo sapiens

- [Gasoline results in increased abundance of [the compound co-treated with Polycyclic Aromatic Hydrocarbons]] which results in decreased expression of AOX1 mRNA (PMID 29432896)
- [[Gasoline co-treated with isobutyl alcohol] results in increased abundance of [the compound co-treated with Polycyclic Aromatic Hydrocarbons]] which results in decreased expression of AP1B1 mRNA (PMID 29432896)
- [Vehicle Emissions results in increased abundance of the compound] which results in increased expression of AP1M2 mRNA (PMID 36877189)
- [[Gasoline co-treated with Ethanol] results in increased abundance of [the compound co-treated with Polycyclic Aromatic Hydrocarbons]] which results in increased expression of AP1S1 mRNA (PMID 29432896)
- [Air Pollutants results in increased abundance of the compound] which results in decreased expression of AP1S2 mRNA (PMID 37586242)
- [[Gasoline co-treated with isobutyl alcohol] results in increased abundance of [the compound co-treated with Polycyclic Aromatic Hydrocarbons]] which results in decreased expression of AP1S2 mRNA (PMID 29432896)
- [Air Pollutants results in increased abundance of the compound analog] which results in decreased expression of AP2A1 mRNA (PMID 38156290)
- [Air Pollutants results in increased abundance of the compound] which results in decreased expression of AP2A1 mRNA (PMID 38156290)
- [Air Pollutants results in increased abundance of the compound] which results in increased expression of AP2A1 mRNA (PMID 37586242)
- [[Gasoline co-treated with Ethanol] results in increased abundance of [the compound co-treated with Polycyclic Aromatic Hydrocarbons]] which results in increased expression of AP2B1 mRNA (PMID 29432896)
- [Vehicle Emissions results in increased abundance of the compound] which results in decreased expression of AP2M1 mRNA (PMID 36877189)
- [Air Pollutants results in increased abundance of the compound] which results in decreased expression of AP2S1 mRNA (PMID 37586242)
- [[Gasoline co-treated with isobutyl alcohol] results in increased abundance of [the compound co-treated with Polycyclic Aromatic Hydrocarbons]] which results in decreased expression of AP2S1 mRNA (PMID 29432896)
- [[Gasoline co-treated with isobutyl alcohol] results in increased abundance of [the compound co-treated with Polycyclic Aromatic Hydrocarbons]] which results in increased expression of AP3D1 mRNA (PMID 29432896)
- [Air Pollutants results in increased abundance of the compound] which results in decreased expression of AP3M1 mRNA (PMID 37586242)
- [Air Pollutants results in increased abundance of the compound] which results in decreased expression of AP3S1 mRNA (PMID 37586242)
- [[Gasoline co-treated with Ethanol] results in increased abundance of [the compound co-treated with Polycyclic Aromatic Hydrocarbons]] which results in decreased expression of AP3S1 mRNA (PMID 29432896)
- [Air Pollutants results in increased abundance of the compound] which results in decreased expression of AP5M1 mRNA (PMID 37586242)
- 3,7-dimethyl-1-propargylxanthine inhibits the reaction [Polydeoxyribonucleotides inhibits the reaction [the compound results in increased expression of APAF1 protein]] (PMID 32985769)
- [Air Pollutants results in increased abundance of the compound] which results in increased expression of APAF1 mRNA (PMID 36442402)
- Polydeoxyribonucleotides inhibits the reaction [the compound results in increased expression of APAF1 protein] (PMID 32985769)
- [[Gasoline co-treated with 1-Butanol] results in increased abundance of [the compound co-treated with Polycyclic Aromatic Hydrocarbons]] which results in increased expression of APBB3 mRNA (PMID 29432896)
- [[Gasoline co-treated with isobutyl alcohol] results in increased abundance of [the compound co-treated with Polycyclic Aromatic Hydrocarbons]] which results in decreased expression of APBB3 mRNA (PMID 29432896)
- [Air Pollutants results in increased abundance of the compound] which results in increased expression of APC2 mRNA (PMID 37586242)
- [Air Pollutants results in increased abundance of the compound] which results in decreased expression of APEX1 mRNA (PMID 26298100)
- [Air Pollutants results in increased abundance of the compound] which results in increased methylation of APEX1 promoter (PMID 29615218)
- [Gasoline results in increased abundance of [the compound co-treated with Polycyclic Aromatic Hydrocarbons]] which results in increased expression of APEX2 mRNA (PMID 29432896)
- [[Gasoline co-treated with Ethanol] results in increased abundance of [the compound co-treated with Polycyclic Aromatic Hydrocarbons]] which results in decreased expression of APIP mRNA (PMID 29432896)
- [Air Pollutants results in increased abundance of the compound analog] which results in increased expression of APLF mRNA (PMID 38156290)
- [Air Pollutants results in increased abundance of the compound] which results in decreased expression of APLN mRNA (PMID 38156290)
- [Air Pollutants results in increased abundance of the compound analog] which results in decreased expression of APLP1 mRNA (PMID 38156290)
- [Air Pollutants results in increased abundance of the compound] which results in decreased expression of APLP1 mRNA (PMID 38156290)
- [Vehicle Emissions results in increased abundance of the compound] which results in increased expression of APLP2 mRNA (PMID 36877189)
- [Air Pollutants results in increased abundance of the compound] which results in increased expression of APOA1 mRNA (PMID 37586242)
- [Air Pollutants results in increased abundance of the compound] which results in decreased expression of APOA4 mRNA (PMID 38200189)
- [Air Pollutants results in increased abundance of the compound] which results in increased expression of APOA4 mRNA (PMID 37586242)
- [Air Pollutants results in increased abundance of the compound] which results in decreased expression of APOB mRNA (PMID 38156290)
- [Air Pollutants results in increased abundance of the compound] which results in increased expression of APOD mRNA (PMID 37586242)
- [Air Pollutants results in increased abundance of the compound analog] which results in decreased expression of APOE mRNA (PMID 38156290)
- [Air Pollutants results in increased abundance of the compound] which results in decreased expression of APOE mRNA (PMID 38156290)
- [Air Pollutants results in increased abundance of the compound] which results in increased expression of APOE mRNA (PMID 37586242)
- [Air Pollutants results in increased abundance of the compound] which results in decreased expression of APOL1 mRNA (PMID 38156290)
- [Air Pollutants results in increased abundance of the compound] which results in increased expression of APOL2 mRNA (PMID 37586242)
- [Air Pollutants results in increased abundance of the compound] which affects the expression of APOL3 mRNA (PMID 38156290)
- [Vehicle Emissions results in increased abundance of the compound] which results in increased expression of APOL4 mRNA (PMID 36877189)
- [Air Pollutants results in increased abundance of the compound] which results in decreased expression of APOOL mRNA (PMID 37586242)
- [APP protein alternative form co-treated with PSEN1 protein mutant form] results in increased uptake of the compound (PMID 33971107)
- [APP protein co-treated with PSEN1 protein mutant form] results in increased susceptibility to [Vehicle Emissions results in increased abundance of the compound] (PMID 33971107)
- [[APP protein co-treated with PSEN1 protein mutant form] results in increased susceptibility to [Vehicle Emissions results in increased abundance of the compound]] which results in increased expression of PHF1 protein (PMID 33971107)
- [Vehicle Emissions results in increased abundance of the compound] which affects the expression of APP mRNA (PMID 36877189)
- [Air Pollutants results in increased abundance of the compound] which results in decreased expression of APPL1 mRNA (PMID 37586242)
- 2-methyl-2H-pyrazole-3-carboxylic acid (2-methyl-4-o-tolylazophenyl)amide inhibits the reaction [the compound results in decreased expression of APTX mRNA] (PMID 28655636)
- [Vehicle Emissions results in increased abundance of the compound] which results in increased expression of APTX mRNA (PMID 36877189)
- naringenin inhibits the reaction [[Vehicle Emissions results in increased abundance of the compound] which results in decreased expression of AQP1 mRNA] (PMID 31301536)
- naringenin inhibits the reaction [[Vehicle Emissions results in increased abundance of the compound] which results in decreased expression of AQP1 protein] (PMID 31301536)
- Roflumilast inhibits the reaction [[Vehicle Emissions results in increased abundance of the compound] which results in decreased expression of AQP1 protein] (PMID 31301536)
- [Vehicle Emissions results in increased abundance of the compound] which results in decreased expression of AQP1 mRNA (PMID 31301536)
- [Vehicle Emissions results in increased abundance of the compound] which results in decreased expression of AQP1 protein (PMID 31301536)
- [Air Pollutants results in increased abundance of the compound analog] which results in decreased expression of AQP3 mRNA (PMID 38156290)
- [Air Pollutants results in increased abundance of the compound] which results in decreased expression of AQP3 mRNA (PMID 38156290)
- [Air Pollutants results in increased abundance of the compound] which results in increased expression of AQP3 mRNA (PMID 37586242)
- [Air Pollutants results in increased abundance of the compound] which results in increased expression of AQP4 mRNA (PMID 37586242)
- [Air Pollutants results in increased abundance of the compound analog] which results in decreased expression of AQP5 mRNA (PMID 38156290)
- [Air Pollutants results in increased abundance of the compound] which results in decreased expression of AQP5 mRNA (PMID 38156290)
- naringenin inhibits the reaction [[Vehicle Emissions results in increased abundance of the compound] which results in decreased expression of AQP5 mRNA] (PMID 31301536)
- naringenin inhibits the reaction [[Vehicle Emissions results in increased abundance of the compound] which results in decreased expression of AQP5 protein] (PMID 31301536)
- Roflumilast inhibits the reaction [[Vehicle Emissions results in increased abundance of the compound] which results in decreased expression of AQP5 mRNA] (PMID 31301536)
- Roflumilast inhibits the reaction [[Vehicle Emissions results in increased abundance of the compound] which results in decreased expression of AQP5 protein] (PMID 31301536)
- [[Vehicle Emissions results in decreased abundance of the compound] which co-treated with Allergens] results in increased expression of AQP5 mRNA (PMID 38851342)
- [Vehicle Emissions results in increased abundance of the compound] which results in decreased expression of AQP5 mRNA (PMID 31301536)
- [Vehicle Emissions results in increased abundance of the compound] which results in decreased expression of AQP5 protein (PMID 31301536)
- [Air Pollutants results in increased abundance of the compound] which results in increased expression of AQP7 mRNA (PMID 37586242)
- [[Vehicle Emissions results in increased abundance of the compound] which co-treated with Allergens] results in decreased expression of AQP7 mRNA (PMID 38851342)
- [Air Pollutants results in increased abundance of the compound] which results in decreased expression of AQP8 mRNA (PMID 38200189)
- [Air Pollutants results in increased abundance of the compound] which results in decreased expression of AR mRNA (PMID 38156290)
- alpha-naphthoflavone inhibits the reaction [the compound analog inhibits the reaction [Dihydrotestosterone results in increased activity of AR protein]] (PMID 12970580)
- AR protein affects the reaction [the compound results in increased secretion of TGFA protein] (PMID 24555532)
- [AR protein co-treated with TGFA protein co-treated with HBEGF protein] affects the reaction [the compound results in increased secretion of TGFA protein] (PMID 24555532)
- bicalutamide inhibits the reaction [alpha-naphthoflavone inhibits the reaction [the compound analog inhibits the reaction [Dihydrotestosterone results in increased activity of AR protein]]] (PMID 12970580)
- EGFR protein affects the reaction [the compound results in increased secretion of AR protein] (PMID 24555532)
- N-(2(R)-2-(hydroxamidocarbonylmethyl)-4-methylpentanoyl)-L-tryptophan methylamide inhibits the reaction [the compound results in increased secretion of AR protein] (PMID 24555532)
- the compound analog inhibits the reaction [Dihydrotestosterone results in increased activity of AR protein] (PMID 12970580)
- the compound analog inhibits the reaction [Testosterone binds to AR protein] (PMID 12970580)
- Proadifen promotes the reaction [the compound analog inhibits the reaction [Dihydrotestosterone results in increased activity of AR protein]] (PMID 12970580)
- RTKI cpd inhibits the reaction [the compound results in increased secretion of AR protein] (PMID 24555532)
- [Air Pollutants results in increased abundance of the compound] which results in increased expression of ARAP2 mRNA (PMID 38156290)
- [[Gasoline co-treated with 1-Butanol] results in increased abundance of [the compound co-treated with Polycyclic Aromatic Hydrocarbons]] which results in decreased expression of ARAP3 mRNA (PMID 29432896)
- [[Gasoline co-treated with isobutyl alcohol] results in increased abundance of [the compound co-treated with Polycyclic Aromatic Hydrocarbons]] which results in decreased expression of ARAP3 mRNA (PMID 29432896)
- [Air Pollutants results in increased abundance of the compound analog] which results in increased expression of AREG mRNA (PMID 38156290)
- [Air Pollutants results in increased abundance of the compound] which results in increased expression of AREG mRNA (PMID 38156290)
- [Smoke results in increased abundance of the compound] which results in decreased expression of AREG mRNA (PMID 31944254)
- TAPI-2 inhibits the reaction [the compound results in increased secretion of AREG protein] (PMID 22820758)
- [[Gasoline co-treated with Ethanol] results in increased abundance of [the compound co-treated with Polycyclic Aromatic Hydrocarbons]] which results in increased expression of ARF1 mRNA (PMID 29432896)
- [Air Pollutants results in increased abundance of the compound] which results in decreased expression of ARF4 mRNA (PMID 37586242)
- [[Gasoline co-treated with 1-Butanol] results in increased abundance of [the compound co-treated with Polycyclic Aromatic Hydrocarbons]] which results in increased expression of ARF5 mRNA (PMID 29432896)
- [Gasoline results in increased abundance of [the compound co-treated with Polycyclic Aromatic Hydrocarbons]] which results in increased expression of ARF5 mRNA (PMID 29432896)
- [[Gasoline co-treated with 1-Butanol] results in increased abundance of [the compound co-treated with Polycyclic Aromatic Hydrocarbons]] which results in increased expression of ARFGAP1 mRNA (PMID 29432896)
- [Air Pollutants results in increased abundance of the compound] which results in increased expression of ARFGEF3 mRNA (PMID 38156290)
- [Vehicle Emissions results in increased abundance of the compound] which results in decreased expression of ARFIP1 mRNA (PMID 36877189)
- [Air Pollutants results in increased abundance of the compound] which results in increased expression of ARG2 mRNA (PMID 38156290)
- ARG2 protein affects the reaction [the compound results in increased activity of CASP3 protein] (PMID 26989813)
- [Air Pollutants results in increased abundance of the compound] which results in decreased expression of ARGLU1 mRNA (PMID 37586242)
- [[Vehicle Emissions results in increased abundance of the compound] which co-treated with Allergens] results in increased expression of ARHGAP11A mRNA (PMID 38851342)
- [Air Pollutants results in increased abundance of the compound] which results in decreased expression of ARHGAP18 mRNA (PMID 37586242)
- [Air Pollutants results in increased abundance of the compound] which results in decreased expression of ARHGAP19 mRNA (PMID 37586242)
- [Vehicle Emissions results in increased abundance of the compound] which results in increased expression of ARHGAP21 mRNA (PMID 36877189)
- [Air Pollutants results in increased abundance of the compound analog] which results in decreased expression of ARHGAP22 mRNA (PMID 38156290)
- [Air Pollutants results in increased abundance of the compound] which results in decreased expression of ARHGAP22 mRNA (PMID 38156290)
- [Air Pollutants results in increased abundance of the compound analog] which results in decreased expression of ARHGAP23 mRNA (PMID 38156290)
- [Air Pollutants results in increased abundance of the compound] which results in decreased expression of ARHGAP23 mRNA (PMID 38156290)
- [Air Pollutants results in increased abundance of the compound] which results in increased expression of ARHGAP23 mRNA (PMID 37586242)
- [[Gasoline co-treated with 1-Butanol] results in increased abundance of [the compound co-treated with Polycyclic Aromatic Hydrocarbons]] which results in increased expression of ARHGAP23 mRNA (PMID 29432896)
- [Gasoline results in increased abundance of [the compound co-treated with Polycyclic Aromatic Hydrocarbons]] which results in increased expression of ARHGAP23 mRNA (PMID 29432896)
- [Air Pollutants results in increased abundance of the compound analog] which results in decreased expression of ARHGAP24 mRNA (PMID 38156290)
- [Air Pollutants results in increased abundance of the compound] which results in decreased expression of ARHGAP24 mRNA (PMID 38156290)
- 2-methyl-2H-pyrazole-3-carboxylic acid (2-methyl-4-o-tolylazophenyl)amide inhibits the reaction [the compound results in decreased expression of ARHGAP26 mRNA] (PMID 28655636)
- [Air Pollutants results in increased abundance of the compound] which results in increased expression of ARHGAP27 mRNA (PMID 37586242)
- [Vehicle Emissions results in increased abundance of the compound] which results in decreased expression of ARHGAP27 mRNA (PMID 36877189)
- 2-methyl-2H-pyrazole-3-carboxylic acid (2-methyl-4-o-tolylazophenyl)amide inhibits the reaction [the compound results in decreased expression of ARHGAP27P1 mRNA] (PMID 28655636)
- [Gasoline results in increased abundance of [the compound co-treated with Polycyclic Aromatic Hydrocarbons]] which results in decreased expression of ARHGAP27P1 mRNA (PMID 29432896)
- [Air Pollutants results in increased abundance of the compound] which results in decreased expression of ARHGAP28 mRNA (PMID 38156290)
- [Air Pollutants results in increased abundance of the compound] which results in increased expression of ARHGAP30 mRNA (PMID 37586242)
- [Air Pollutants results in increased abundance of the compound] which results in increased expression of ARHGAP39 mRNA (PMID 37586242)
- [Vehicle Emissions results in increased abundance of the compound] which results in increased expression of ARHGAP44 mRNA (PMID 36877189)
- [Air Pollutants results in increased abundance of the compound] which results in decreased expression of ARHGAP45 mRNA (PMID 38156290)
- [Vehicle Emissions results in increased abundance of the compound] which results in increased expression of ARHGAP5 mRNA (PMID 36877189)
- [Air Pollutants results in increased abundance of the compound] which results in increased expression of ARHGAP9 mRNA (PMID 37586242)
- [Air Pollutants results in increased abundance of the compound] which results in decreased expression of ARHGDIA mRNA (PMID 38156290)
- [Air Pollutants results in increased abundance of the compound] which results in increased expression of ARHGDIA mRNA (PMID 37586242)
- [Air Pollutants results in increased abundance of the compound analog] which results in decreased expression of ARHGDIB mRNA (PMID 38156290)
- [Air Pollutants results in increased abundance of the compound] which results in decreased expression of ARHGDIB mRNA (PMID 38156290, 38200189)
- [Air Pollutants results in increased abundance of the compound] which results in increased expression of ARHGEF11 mRNA (PMID 37586242)
- [[Gasoline co-treated with 1-Butanol] results in increased abundance of [the compound co-treated with Polycyclic Aromatic Hydrocarbons]] which results in increased expression of ARHGEF16 mRNA (PMID 29432896)
- [[Gasoline co-treated with Ethanol] results in increased abundance of [the compound co-treated with Polycyclic Aromatic Hydrocarbons]] which results in increased expression of ARHGEF16 mRNA (PMID 29432896)
- [[Gasoline co-treated with isobutyl alcohol] results in increased abundance of [the compound co-treated with Polycyclic Aromatic Hydrocarbons]] which results in increased expression of ARHGEF16 mRNA (PMID 29432896)
- [Gasoline results in increased abundance of [the compound co-treated with Polycyclic Aromatic Hydrocarbons]] which results in increased expression of ARHGEF16 mRNA (PMID 29432896)
- [Vehicle Emissions results in increased abundance of the compound] which results in increased expression of ARHGEF28 mRNA (PMID 36877189)
- [Vehicle Emissions results in increased abundance of the compound] which results in increased expression of ARHGEF3 mRNA (PMID 36877189)
- [Air Pollutants results in increased abundance of the compound] which results in decreased expression of ARHGEF39 mRNA (PMID 38156290)
- [[Gasoline co-treated with 1-Butanol] results in increased abundance of [the compound co-treated with Polycyclic Aromatic Hydrocarbons]] which results in increased expression of ARHGEF5 mRNA (PMID 29432896)
- [Vehicle Emissions results in increased abundance of the compound] which results in increased expression of ARHGEF7 mRNA (PMID 36877189)
- [Vehicle Emissions results in increased abundance of the compound] which results in decreased expression of ARID1B mRNA (PMID 36877189)
- [Air Pollutants results in increased abundance of the compound analog] which results in decreased expression of ARID5B mRNA (PMID 38156290)
- [Air Pollutants results in increased abundance of the compound] which results in decreased expression of ARID5B mRNA (PMID 38156290)
- [Air Pollutants results in increased abundance of the compound] which results in increased expression of ARID5B mRNA (PMID 37586242)
- [[Gasoline co-treated with 1-Butanol] results in increased abundance of [the compound co-treated with Polycyclic Aromatic Hydrocarbons]] which results in decreased expression of ARID5B mRNA (PMID 29432896)
- [[Gasoline co-treated with isobutyl alcohol] results in increased abundance of [the compound co-treated with Polycyclic Aromatic Hydrocarbons]] which results in decreased expression of ARID5B mRNA (PMID 29432896)
- [Air Pollutants results in increased abundance of the compound] which results in increased expression of ARIH2 mRNA (PMID 38156290)
- [Air Pollutants results in increased abundance of the compound] which results in decreased expression of ARL1 mRNA (PMID 37586242)
- [Air Pollutants results in increased abundance of the compound] which results in increased expression of ARL10 mRNA (PMID 38156290)
- [Air Pollutants results in increased abundance of the compound] which results in decreased expression of ARL13B mRNA (PMID 37586242)
- [Air Pollutants results in increased abundance of the compound] which results in decreased expression of ARL14EP mRNA (PMID 37586242)
- [Air Pollutants results in increased abundance of the compound] which results in decreased expression of ARL15 mRNA (PMID 38156290)
- [Vehicle Emissions results in increased abundance of the compound] which results in decreased expression of ARL16 mRNA (PMID 36877189)
- [Vehicle Emissions results in increased abundance of the compound] which affects the expression of ARL2 mRNA (PMID 36877189)
- [Air Pollutants results in increased abundance of the compound] which results in decreased expression of ARL4A mRNA (PMID 37586242)
- [[Gasoline co-treated with Ethanol] results in increased abundance of [the compound co-treated with Polycyclic Aromatic Hydrocarbons]] which results in decreased expression of ARL4A mRNA (PMID 29432896)
- [[Gasoline co-treated with isobutyl alcohol] results in increased abundance of [the compound co-treated with Polycyclic Aromatic Hydrocarbons]] which results in decreased expression of ARL4A mRNA (PMID 29432896)
- [Gasoline results in increased abundance of [the compound co-treated with Polycyclic Aromatic Hydrocarbons]] which results in decreased expression of ARL4A mRNA (PMID 29432896)
- [[Gasoline co-treated with isobutyl alcohol] results in increased abundance of [the compound co-treated with Polycyclic Aromatic Hydrocarbons]] which results in decreased expression of ARL5A mRNA (PMID 29432896)
- [Air Pollutants results in increased abundance of the compound] which results in increased expression of ARL5B mRNA (PMID 38156290)
- [Air Pollutants results in increased abundance of the compound] which results in decreased expression of ARL6 mRNA (PMID 37586242)
- [Air Pollutants results in increased abundance of the compound] which results in decreased expression of ARL6IP1 mRNA (PMID 37586242, 38156290)
- [[Gasoline co-treated with Ethanol] results in increased abundance of [the compound co-treated with Polycyclic Aromatic Hydrocarbons]] which results in decreased expression of ARL6IP1 mRNA (PMID 29432896)
- [Air Pollutants results in increased abundance of the compound] which results in decreased expression of ARL6IP5 mRNA (PMID 37586242, 38156290)
- [Air Pollutants results in increased abundance of the compound] which results in increased expression of ARL8A mRNA (PMID 37586242)
- [Air Pollutants results in increased abundance of the compound] which results in decreased expression of ARL8B mRNA (PMID 37586242)
- [Air Pollutants results in increased abundance of the compound analog] which results in decreased expression of ARLN mRNA (PMID 38156290)
- [Air Pollutants results in increased abundance of the compound] which results in decreased expression of ARLN mRNA (PMID 37586242, 38156290)
- [Air Pollutants results in increased abundance of the compound] which results in decreased expression of ARMC1 mRNA (PMID 37586242)
- [Air Pollutants results in increased abundance of the compound] which results in decreased expression of ARMC10 mRNA (PMID 37586242)
- 2-methyl-2H-pyrazole-3-carboxylic acid (2-methyl-4-o-tolylazophenyl)amide inhibits the reaction [the compound results in decreased expression of ARMC7 mRNA] (PMID 28655636)
- [Air Pollutants results in increased abundance of the compound] which results in decreased expression of ARMCX1 mRNA (PMID 37586242)
- [[Gasoline co-treated with Ethanol] results in increased abundance of [the compound co-treated with Polycyclic Aromatic Hydrocarbons]] which results in decreased expression of ARMCX1 mRNA (PMID 29432896)
- [Gasoline results in increased abundance of [the compound co-treated with Polycyclic Aromatic Hydrocarbons]] which results in decreased expression of ARMCX1 mRNA (PMID 29432896)
- [Air Pollutants results in increased abundance of the compound] which results in decreased expression of ARMCX2 mRNA (PMID 37586242)
- [Air Pollutants results in increased abundance of the compound] which results in increased expression of ARMCX2 mRNA (PMID 38156290)
- [Vehicle Emissions results in increased abundance of the compound] which results in increased expression of ARMCX2 mRNA (PMID 36877189)
- [Air Pollutants results in increased abundance of the compound] which results in decreased expression of ARMCX3 mRNA (PMID 37586242)
- [Air Pollutants results in increased abundance of the compound] which results in increased expression of ARMCX3 mRNA (PMID 38156290)
- [Vehicle Emissions results in increased abundance of the compound] which results in decreased expression of ARMCX3 mRNA (PMID 36877189)
- 2-methyl-2H-pyrazole-3-carboxylic acid (2-methyl-4-o-tolylazophenyl)amide inhibits the reaction [the compound results in decreased expression of ARMCX5 mRNA] (PMID 28655636)
- [Air Pollutants results in increased abundance of the compound] which results in decreased expression of ARNTL2 mRNA (PMID 37586242)
- [Air Pollutants results in increased abundance of the compound] which results in decreased expression of ARPC1A mRNA (PMID 37586242)
- [Air Pollutants results in increased abundance of the compound] which results in decreased expression of ARPC1B mRNA (PMID 37586242)
- [Vehicle Emissions results in increased abundance of the compound] which results in increased expression of ARPC1B mRNA (PMID 36877189)
- [Air Pollutants results in increased abundance of the compound] which results in decreased expression of ARPC2 mRNA (PMID 37586242)
- [[Gasoline co-treated with Ethanol] results in increased abundance of [the compound co-treated with Polycyclic Aromatic Hydrocarbons]] which results in increased expression of ARPC4 mRNA (PMID 29432896)
- [Air Pollutants results in increased abundance of the compound] which results in decreased expression of ARPC5 mRNA (PMID 38156290)
- [[Gasoline co-treated with 1-Butanol] results in increased abundance of [the compound co-treated with Polycyclic Aromatic Hydrocarbons]] which results in decreased expression of ARPC5 mRNA (PMID 29432896)
- [[Gasoline co-treated with 1-Butanol] results in increased abundance of [the compound co-treated with Polycyclic Aromatic Hydrocarbons]] which results in increased expression of ARPP19 mRNA (PMID 29432896)
- [Air Pollutants results in increased abundance of the compound] which results in decreased expression of ARRB1 mRNA (PMID 38156290)
- ARRB1 protein promotes the reaction [the compound affects the localization of MAPK1 protein modified form] (PMID 19337515)
- ARRB1 protein promotes the reaction [the compound affects the localization of MAPK3 protein modified form] (PMID 19337515)
- ARRB1 protein promotes the reaction [the compound results in increased expression of MMP1 mRNA polymorphism] (PMID 19337515)
- ARRB1 protein promotes the reaction [the compound results in increased secretion of MMP1 protein] (PMID 19337515)

Compound: Particulate Matter (MeSH D052638)
